Organism: Bacillus subtilis (strain 168)

Member: 7-cyano-7-deazaguanine synthase, gene queC (BSU13720), UniProt O31675, EC 6.3.4.20
  7-carboxy-7-carbaguanine + NH4(+) + 2 ATP => 7-cyano-7-carbaguanine + 2 AMP + 2 diphosphate + 2 H(+) [RHEA:27982] PMID:19354300, PMID:26228534
  7-carboxy-7-carbaguanine + ATP + H(+) => 7-carboxyadenylyl-7-carbaguanine + diphosphate [RHEA:85175] PMID:26228534
  7-carboxyadenylyl-7-carbaguanine + NH4(+) => 7-amido-7-carbaguanine + AMP + 2 H(+) [RHEA:85179] PMID:26228534
  7-amido-7-carbaguanine + ATP => 7-iminomethyladenylyl-7-carbaguanine + diphosphate [RHEA:85183] PMID:26228534
  7-iminomethyladenylyl-7-carbaguanine => 7-cyano-7-carbaguanine + AMP + H(+) [RHEA:85187] PMID:26228534
  Cofactors: Zn(2+)
  Evidence for the pathway: experimental (PMID:19354300)
Member: 6-carboxy-5,6,7,8-tetrahydropterin synthase, gene queD (BSU13730), UniProt O31676, EC 4.1.2.50
  7,8-dihydroneopterin 3'-triphosphate + H2O => 6-carboxy-5,6,7,8-tetrahydropterin + triphosphate + acetaldehyde + 2 H(+) [RHEA:27966]
  Cofactors: Zn(2+)
  Evidence for the pathway: by similarity
Member: 7-carboxy-7-deazaguanine synthase, gene queE (BSU13740), UniProt O31677, EC 4.3.99.3
  6-carboxy-5,6,7,8-tetrahydropterin + H(+) = 7-carboxy-7-carbaguanine + NH4(+) [RHEA:27974] PMID:19354300, PMID:23194065
  Cofactors: [4Fe-4S] cluster, S-adenosyl-L-methionine, Mg(2+)
  Function: Catalyzes the complex heterocyclic radical-mediated conversion of 6-carboxy-5,6,7,8-tetrahydropterin (CPH4) to 7-carboxy-7-deazaguanine (CDG), a step common to the biosynthetic pathways of all 7-deazapurine-containing compounds.
  Evidence for the pathway: experimental (PMID:19354300)

Pathway: 7-cyano-7-deazaguanine biosynthesis (purine metabolism) in Bacillus subtilis (strain 168).
